uracil in an organism that the file does not name
Subsystem of OptFlux repository model iBif452, a genome-scale metabolic model of an organism that the file does not name. It holds 1 reaction and 2 genes.

1. uracil transport in via proton symport (periplasm) (URAt2pp)
   H+ [extraorganism] + Uracil_C4H4N2O2 [extraorganism] -> H+ [cytosol] + Uracil_C4H4N2O2 [cytosol]
   Genes: BIFADO_01326 and BIFADO_00984 Closed in the default model.

Genes: BIFADO_01326, BIFADO_00984